steroid 17alpha-monooxygenase
Rhea reaction RHEA:50244

Enzyme classification: EC 1.14.14.19, steroid 17alpha-monooxygenase; EC 1.14.14.32, 17alpha-hydroxyprogesterone deacetylase
Equation: 17alpha-hydroxypregnenolone + reduced [NADPH--hemoprotein reductase] + O2 = 3beta-hydroxyandrost-5-en-17-one + acetate + oxidized [NADPH--hemoprotein reductase] + H2O + 2 H(+)
Left side:
- 17alpha-hydroxypregnenolone [17α-hydroxypregnenolone]: CHEBI:28750; formula C21H32O3, charge 0; SMILES CC(=O)[C@@]1(O)CC[C@H]2[C@@H]3CC=C4C[C@@H](O)CC[C@]4(C)[C@H]3CC[C@@]21C
- reduced [NADPH--hemoprotein reductase]: GENERIC:11964; reactive part FMNH2 (CHEBI:57618)
- O2 [dioxygen]: CHEBI:15379; formula O2, charge 0; SMILES O=O
Right side:
- 3beta-hydroxyandrost-5-en-17-one [dehydroepiandrosterone]: CHEBI:28689; formula C19H28O2, charge 0; SMILES C[C@]12CC[C@H](O)CC1=CC[C@@H]1[C@@H]2CC[C@]2(C)C(=O)CC[C@@H]12
- acetate: CHEBI:30089; formula C2H3O2, charge -1; SMILES CC(=O)[O-]
- oxidized [NADPH--hemoprotein reductase]: GENERIC:11965; reactive part FMN (CHEBI:58210)
- H2O [water]: CHEBI:15377; formula H2O, charge 0; SMILES O
- 2 x H(+) [hydron]: CHEBI:15378; formula H, charge 1; SMILES [H+]
Reaction SMILES (left to right): [H][C@@]12C/C=C3/C[C@@H](O)CC[C@]3(C)[C@@]1([H])CC[C@@]1(C)[C@@]2([H])CC[C@]1(O)C(C)=O.CC1=C(C)C=C2C(=C1)NC1=C(NC(=O)NC1=O)N2C[C@H](O)[C@H](O)[C@H](O)COP(=O)([O-])[O-].O=O>>[H][C@@]12CC=C3C[C@@H](O)CC[C@]3(C)[C@@]1([H])CC[C@]1(C)C(=O)CC[C@@]21[H].CC(=O)[O-].CC1=C(C)C=C2C(=C1)/N=C1/C(=O)[N-]C(=O)N=C1N2C[C@H](O)[C@H](O)[C@H](O)COP(=O)([O-])[O-].[H]O[H].[H+].[H+]
Status: approved, chemically balanced.
Gene Ontology function: GO:0004508 steroid 17-alpha-monooxygenase activity
Cross-references: MetaCyc RXN66-341; KEGG R08517
Specific form of: a C21-steroid + reduced [NADPH--hemoprotein reductase] + O2 = a 17alpha-hydroxy-C21-steroid + oxidized [NADPH--hemoprotein reductase] + H2O + H(+) (RHEA:65760)

Enzymes curated in Swiss-Prot (24 proteins, 24 organisms):
- Homo sapiens (Human): CYP17A1, Steroid 17-alpha-hydroxylase/17,20 lyase (P05093; physiological direction left-to-right; experimental; PMID:22266943, PMID:25301938, PMID:27339894)
- Mus musculus (Mouse): Cyp17a1, Steroid 17-alpha-hydroxylase/17,20 lyase (P27786; physiological direction left-to-right; experimental; PMID:36640554)
- Bison bison (American bison) (Bos bison): CYP17A1, Steroid 17-alpha-hydroxylase/17,20 lyase (Q9GMC7; physiological direction left-to-right; by similarity)
- Bos taurus (Bovine): CYP17A1, Steroid 17-alpha-hydroxylase/17,20 lyase (P05185; physiological direction left-to-right; by similarity)
- Capra hircus (Goat): CYP17A1, Steroid 17-alpha-hydroxylase/17,20 lyase (Q9N0U7; physiological direction left-to-right; by similarity)
- Cavia porcellus (Guinea pig): CYP17A1, Steroid 17-alpha-hydroxylase/17,20 lyase (Q64410; physiological direction left-to-right; by similarity)
- Equus caballus (Horse): CYP17A1, Steroid 17-alpha-hydroxylase/17,20 lyase (Q95328; physiological direction left-to-right; by similarity)
- Felis catus (Cat) (Felis silvestris catus): CYP17A1, Steroid 17-alpha-hydroxylase/17,20 lyase (Q9GMC8; physiological direction left-to-right; by similarity)
- Gallus gallus (Chicken): CYP17A1, Steroid 17-alpha-hydroxylase/17,20 lyase (P12394; by similarity)
- Ictalurus punctatus (Channel catfish) (Silurus punctatus): cyp17a1, Steroid 17-alpha-hydroxylase/17,20 lyase (O73853; by similarity)
- Macaca fascicularis (Crab-eating macaque) (Cynomolgus monkey): CYP17A1, Steroid 17-alpha-hydroxylase/17,20 lyase (Q2XVA1; physiological direction left-to-right; by similarity)
- Macaca mulatta (Rhesus macaque): CYP17A1, Steroid 17-alpha-hydroxylase/17,20 lyase (Q8HYM9; physiological direction left-to-right; by similarity)
- Mesocricetus auratus (Golden hamster): CYP17A1, Steroid 17-alpha-hydroxylase/17,20 lyase (P70687; physiological direction left-to-right; by similarity)
- Oncorhynchus mykiss (Rainbow trout) (Salmo gairdneri): cyp17a1, Steroid 17-alpha-hydroxylase/17,20 lyase (P30437; by similarity)
- Oryzias latipes (Japanese rice fish) (Japanese killifish): cyp17a1, Steroid 17-alpha-hydroxylase/17,20 lyase (P70085; by similarity)
- Ovis aries (Sheep): CYP17A1, Steroid 17-alpha-hydroxylase/17,20 lyase (Q29497; physiological direction left-to-right; by similarity)
- Pan troglodytes (Chimpanzee): CYP17A1, Steroid 17-alpha-hydroxylase/17,20 lyase (Q8HYN1; physiological direction left-to-right; by similarity)
- Papio cynocephalus (Yellow baboon): CYP17A1, Steroid 17-alpha-hydroxylase/17,20 lyase (Q8HYN0; physiological direction left-to-right; by similarity)
- Papio hamadryas ursinus (Chacma baboon): CYP17A1, Steroid 17-alpha-hydroxylase/17,20 lyase (Q9GLD2; physiological direction left-to-right; by similarity)
- Peromyscus leucopus (White-footed mouse): Cyp17a1, Steroid 17-alpha-hydroxylase/17,20 lyase (Q91Z85; physiological direction left-to-right; by similarity)
- Rana dybowskii (Dybovsky's frog) (Korean brown frog): CYP17A1, Steroid 17-alpha-hydroxylase/17,20 lyase (O57525; by similarity)
- Rattus norvegicus (Rat): Cyp17a1, Steroid 17-alpha-hydroxylase/17,20 lyase (P11715; physiological direction left-to-right; by similarity)
- Squalus acanthias (Spiny dogfish): CYP17A1, Steroid 17-alpha-hydroxylase/17,20 lyase (Q92113; by similarity)
- Sus scrofa (Pig): CYP17A1, Steroid 17-alpha-hydroxylase/17,20 lyase (P19100; physiological direction left-to-right; by similarity)

Literature: PMID:26976652, PMID:9452426, PMID:26668369, PMID:27339894
